Type: chemical
Organism: Homo sapiens

Targets:
[this chemical] up-regulates the activity of MRGPRD by binding. PMID 23446738

Regulator: Alamandine
Identifier: CID:44192273